2-Hydroxy-3-methylbenzalpyruvate (cpd09789) in ModelSEED biochemistry

formula C11H9O4, charge -1, mass 205.0; SMILES Cc1cccc(/C=C/C(=O)C(=O)[O-])c1O; InChIKey DWONKORAGIKGGD-AATRIKPKSA-M

KEGG C14086

Consumed in:
- 2-Hydroxy-3-methylbenzalpyruvate => 2-Hydroxy-8-methylchromene-2-carboxylate (rxn04721, EC 5.3.99.-)
- H2O + 2-Hydroxy-3-methylbenzalpyruvate <=> Pyruvate + 3-Methylsalicylaldehyde (rxn04722, EC 4.2.1.-)